Organism: Homo sapiens

Receptors in cell-cell communication lists:
SV2B (Synaptic vesicle glycoprotein 2B): listed by Cellinker (via LIANA), NicheNet v2
CACNA1C (Voltage-dependent L-type calcium channel subunit alpha-1C): listed by NicheNet v2
CACNA1E (Voltage-dependent R-type calcium channel subunit alpha-1E): listed by NicheNet v2
STX1A (Syntaxin-1A): listed by NicheNet v2
STX3 (Syntaxin-3): listed by NicheNet v2

Ligand: SYT1
Protein name: Synaptotagmin-1